A lipid-related gene of Caenorhabditis elegans (LIPID MAPS Proteome Database).

GO process: phosphatidylserine biosynthetic process (IEA)
Domains: Phosphatidyl serine synthase

Together, these records describe pssy-2, Protein PSSY-2 (Caenorhabditis elegans).